Pathway figure: Merlin signaling
Paper: The Role of Merlin/NF2 Loss in Meningioma Biology. Sungho Lee, et al. Cancers (Basel). 2019 Nov;11(11):1633. PMC6893739, F2
Text mining of the figure suggests these Homo sapiens genes: MTOR, CD44, MST1, RAC1, LATS1, LATS2, PAK1
Text mining of the figure suggests these Mus musculus genes: Mtor, Cd44, Mst1, Rac1, Lats1, Lats2, Pak1

Caption: Merlin signaling. (A) Active, de-phosphorylated Merlin inhibits Rac1 and PAK1, key mediators of contact inhibition; (B) Merlin activates the Hippo pathway, leading to YAP phosphorylation and its sequestration from the nucleus; (C) Merlin is a negative regulator of PIKE-L and mTORC1.
